MNXR171623: reaction in the MetaNetX namespace

Reaction: (E)-feruloyl-CoA + myricetin 3-O-[beta-D-glucosyl-(1->2)-alpha-L-rhamnoside] = H(+) + CoA + myricetin 3-O-[(6-O-[(E)-feruloyl]-beta-D-glucosyl)-(1->2)-alpha-L-rhamnoside]
Mass and charge balanced.

The same reaction in each source database:
- Rhea 61196: myricetin 3-O-[beta-D-glucosyl-(1->2)-alpha-L-rhamnoside] + (E)-feruloyl-CoA = myricetin 3-O-[(6-O-[(E)-feruloyl]-beta-D-glucosyl)-(1->2)-alpha-L-rhamnoside] + CoA + H(+)
